Reaction: alpha-lactose + Protein-3-phospho-L-histidines = lactose 6-phosphate + Protein-Histidines
Mass and charge balanced.

The same reaction in each source database:
- ModelSEED: LACT + Protein-3-phospho-L-histidines = Lactose-6-phosphate + Protein-Histidines

Names: Protein-N(PI)-phosphohistidine-sugar phosphotransferase; Enzyme II of the phosphotransferase system; LACTOSEPHOSPHO-RXN.c
EC numbers: 2.7.1.69 (Transferred entry: 2.7.1.191, 2.7.1.192, 2.7.1.193, 2.7.1.194, 2.7.1.195, 2.7.1.196, 2.7.1.197, 2.7.1.198, 2.7.1.199, 2.7.1.200, 2.7.1.201, 2.7.1.202, 2.7.1.203, 2.7.1.204, 2.7.1.205, 2.7.1.206, 2.7.1.207 and 2.7.1.208)
Source identifiers: ModelSEED rxn20022
MetaNetX MNXR175540
